Organism: Homo sapiens

Regulation collected from pathway and interaction resources:
Binding partners, no direction known: MAPK14 [SPIKE; PMID 20936779]

Intercellular roles and location: intracellular, transmembrane
SignaLink pathways: Receptor tyrosine kinase

Target: PPP4R3A
Identifier: Q6IN85
Protein name: Serine/threonine-protein phosphatase 4 regulatory subunit 3A